Kinase or kinase group: MAPK1 (mitogen activated protein kinase 1)
Species: Rattus norvegicus
Database: Phospho.ELM

Substrates and sites (1):
- Gja1 (gap junction protein, alpha 1): S255 DPYHATTGPLSPSKDCGSPKY; S279 NGCSSPTAPLSPMSPPGYKLV; S282 SSPTAPLSPMSPPGYKLVTGD; PMID 9535909, 15843167
